Curated chemical-gene interactions, Comparative Toxicogenomics Database
Organism: Homo sapiens

Interactions in context:
- the compound inhibits the reaction [3-(2-hydroxy-4-(1,1-dimethylheptyl)phenyl)-4-(3-hydroxypropyl)cyclohexanol binds to and results in increased activity of CNR1 protein] (PMID 27429655)
- the compound inhibits the reaction [[3-(2-hydroxy-4-(1,1-dimethylheptyl)phenyl)-4-(3-hydroxypropyl)cyclohexanol binds to and results in increased activity of CNR1 protein] inhibits the reaction [Colforsin results in increased chemical synthesis of Cyclic AMP]] (PMID 27429655)
- the compound inhibits the reaction [3-(2-hydroxy-4-(1,1-dimethylheptyl)phenyl)-4-(3-hydroxypropyl)cyclohexanol binds to and results in increased activity of CNR2 protein] (PMID 27429655)
- the compound inhibits the reaction [[3-(2-hydroxy-4-(1,1-dimethylheptyl)phenyl)-4-(3-hydroxypropyl)cyclohexanol binds to and results in increased activity of CNR2 protein] inhibits the reaction [Colforsin results in increased chemical synthesis of Cyclic AMP]] (PMID 27429655)

Compound: 1-(2-cyclohexylethyl)-3-(2-methoxyphenylacetyl)indole (MeSH C000596114)
